Left side:
- androsterone: CHEBI:16032; formula C19H30O2, charge 0; SMILES C[C@]12CC[C@@H](O)C[C@@H]1CC[C@@H]1[C@@H]2CC[C@]2(C)C(=O)CC[C@@H]12
- NADPH [NADPH(4−)]: CHEBI:57783; formula C21H26N7O17P3, charge -4; SMILES NC(=O)C1=CN([C@@H]2O[C@H](COP(=O)([O-])OP(=O)([O-])OC[C@H]3O[C@@H](n4cnc5c(N)ncnc54)[C@H](OP(=O)([O-])[O-])[C@@H]3O)[C@@H](O)[C@H]2O)C=CC1
- H(+) [hydron]: CHEBI:15378; formula H, charge 1; SMILES [H+]
Right side:
- 5alpha-androstane-3alpha,17beta-diol [5α-androstane-3α,17β-diol]: CHEBI:36713; formula C19H32O2, charge 0; SMILES C[C@]12CC[C@@H](O)C[C@@H]1CC[C@@H]1[C@@H]2CC[C@]2(C)[C@@H](O)CC[C@@H]12
- NADP(+) [NADP(3−)]: CHEBI:58349; formula C21H25N7O17P3, charge -3; SMILES NC(=O)c1ccc[n+]([C@@H]2O[C@H](COP(=O)([O-])OP(=O)([O-])OC[C@H]3O[C@@H](n4cnc5c(N)ncnc54)[C@H](OP(=O)([O-])[O-])[C@@H]3O)[C@@H](O)[C@H]2O)c1
Reaction SMILES (left to right): [H][C@@]12CC[C@]3([H])[C@]([H])(CC[C@]4(C)C(=O)CC[C@@]34[H])[C@@]1(C)CC[C@@H](O)C2.NC(=O)C1=CN([C@@H]2O[C@H](COP(=O)([O-])OP(=O)([O-])OC[C@H]3O[C@@H](N4C=NC5=C4N=CN=C5N)[C@H](OP(=O)([O-])[O-])[C@@H]3O)[C@@H](O)[C@H]2O)C=CC1.[H+]>>[H][C@@]12CC[C@]3([H])[C@]([H])(CC[C@]4(C)[C@@H](O)CC[C@@]34[H])[C@@]1(C)CC[C@@H](O)C2.NC(=O)C1=CC=C[N+]([C@@H]2O[C@H](COP(=O)([O-])OP(=O)([O-])OC[C@H]3O[C@@H](N4C=NC5=C4N=CN=C5N)[C@H](OP(=O)([O-])[O-])[C@@H]3O)[C@@H](O)[C@H]2O)=C1
Status: approved, chemically balanced.

Enzymes curated in Swiss-Prot (11 proteins, 7 organisms):
- Homo sapiens (Human): AKR1B15, Aldo-keto reductase family 1 member B15 (C9JRZ8; experimental; PMID:25577493); HSD17B3, 17-beta-hydroxysteroid dehydrogenase type 3 (P37058; physiological direction left-to-right; experimental; PMID:16216911); AKR1C3, Aldo-keto reductase family 1 member C3 (P42330; physiological direction left-to-right; experimental; PMID:10557352, PMID:10998348, PMID:9415401); AKR1C1, Aldo-keto reductase family 1 member C1 (Q04828; physiological direction left-to-right; experimental; PMID:10998348)
- Bos taurus (Bovine): AKR1C3, Aldo-keto reductase family 1 member C3 (P05980; physiological direction left-to-right; by similarity)
- Macaca fascicularis (Crab-eating macaque) (Cynomolgus monkey): AKR1C1, Aldo-keto reductase family 1 member C1 (Q95JH7; physiological direction left-to-right; by similarity)
- Macaca fuscata fuscata (Japanese macaque): AKR1C1, Aldo-keto reductase family 1 member C1 (Q95JH6; physiological direction left-to-right; by similarity)
- Mus musculus (Mouse): Hsd17b3, 17-beta-hydroxysteroid dehydrogenase type 3 (P70385; physiological direction left-to-right; by similarity)
- Pongo abelii (Sumatran orangutan) (Pongo pygmaeus abelii): AKR1C3, Aldo-keto reductase family 1 member C3 (Q5R7C9; physiological direction left-to-right; by similarity); AKR1C1, Aldo-keto reductase family 1 member C1 (Q5REQ0; physiological direction left-to-right; by similarity)
- Rattus norvegicus (Rat): Hsd17b3, 17-beta-hydroxysteroid dehydrogenase type 3 (O54939; physiological direction left-to-right; by similarity)

Literature: PMID:10998348, PMID:25577493, PMID:16216911

These participants make up RHEA:42156: androsterone + NADPH + H(+) = 5alpha-androstane-3alpha,17beta-diol + NADP(+)
Gene Ontology function: GO:0072582 17-beta-hydroxysteroid dehydrogenase (NADP+) activity
Cross-references: MetaCyc RXN-21978; KEGG R13219
Specific form of: a 17beta-hydroxy steroid + NADP(+) = a 17-oxo steroid + NADPH + H(+) (RHEA:69284)
